Pathway figure: Signaling network of Dectin-1
Paper: C-Type Lectin-Like Receptors of the Dectin-1 Cluster: Ligands and Signaling Pathways. Anthony Plato, et al. Int Rev Immunol. 2013 Apr;32(2):134-156. PMC3634610, F2
Text mining of the figure suggests these Homo sapiens genes: PLCG2, SYK, CARD9, BCL10, MALT1, RELB, NLRP3

Caption: Signaling network of Dectin-1. Multiple pathways downstream of Dectin-1 rely on Syk. This can lead to PLCγ2/Ca2+signaling leading to PKCδ activation that controls calcineurin/NFAT and ROS/NLRP3 inflammasome, and the phosphorylation of CARD9-Bcl10-Malt1. The CARD9 complex is able to activate all NF-κB subunits including c-Rel by removing its inhibitor, IκB, through activation of the IKK complex. Syk can also activate IKK complex through the non-canonical NIK pathway, leading to the activation of NF-κB subunits RelB and p52. This pathway can be inhibited the Raf-1-mediated pathway involving p65. Phosphorylated and acetylated p65 can interact with RelB, sequestering it away from an active NF-κB complex. Resultant activation of NFAT and NF-κB results in modification of gene transcription including cytokines and chemokines. Dashed arrows represent a pathway that has yet to be fully defined.
